Pathway: protoporphyrin-IX biosynthesis
Organism: Mycobacterium bovis (strain BCG / Pasteur 1173P2)

Class: Porphyrin-containing compound metabolism

Sub-pathway: 5-aminolevulinate from L-glutamyl-tRNA(Glu)
Step 1 of 2: Glutamyl-tRNA reductase, gene hemA (BCG_0552), UniProt A1KFY5, EC 1.2.1.70
  (S)-4-amino-5-oxopentanoate + tRNA(Glu) + NADP(+) = L-glutamyl-tRNA(Glu) + NADPH + H(+) [RHEA:12344]
  Evidence for the pathway: by sequence model
Step 2 of 2: Glutamate-1-semialdehyde 2,1-aminomutase, gene hemL (BCG_0567), UniProt A1KG00, EC 5.4.3.8
  (S)-4-amino-5-oxopentanoate = 5-aminolevulinate [RHEA:14265]
  Cofactors: pyridoxal 5'-phosphate
  Location: Cytoplasm
  Evidence for the pathway: by sequence model

Sub-pathway: coproporphyrinogen-III from 5-aminolevulinate
Step 2 of 4: Porphobilinogen deaminase, gene hemC (BCG_0553), UniProt A1KFY6, EC 2.5.1.61
  4 porphobilinogen + H2O = hydroxymethylbilane + 4 NH4(+) [RHEA:13185]
  Cofactors: dipyrromethane
  Function: Tetrapolymerization of the monopyrrole PBG into the hydroxymethylbilane pre-uroporphyrinogen in several discrete steps.
  Evidence for the pathway: by sequence model
Step 4 of 4: Uroporphyrinogen decarboxylase, gene hemE (BCG_2691c), UniProt A1KM16, EC 4.1.1.37
  uroporphyrinogen III + 4 H(+) = coproporphyrinogen III + 4 CO2 [RHEA:19865]
  Location: Cytoplasm
  Evidence for the pathway: by sequence model
